Causal activity model. Organism: Homo sapiens, Human herpesvirus 4 strain B95-8.

1. molecular adaptor activity, enabled by TAPBP [PMID 17947644]
   input: TAP1 [PMID 10636848]
   occurs in: endoplasmic reticulum membrane [PMID 11884415]
   part of: peptide antigen assembly with MHC class I protein complex [PMID 10636848]
   directly positively regulates (+) step 4 (TAP1 ABC-type peptide antigen transporter activity)

2. protein carrier activity, enabled by GET3 [PMID 23610396]
   input: BNLF2a [PMID 21296983]
   occurs in: endoplasmic reticulum membrane [PMID 32910895]
   part of: tail-anchored membrane protein insertion into ER membrane [PMID 25535373]
   indirectly positively regulates (+) step 3 (BNLF2a protein sequestering activity) [PMID 23610396]

3. protein sequestering activity, enabled by BNLF2a [PMID 19201886]
   input: TAP1 [PMID 19201886]; TAP2 [PMID 19201886]
   occurs in: endoplasmic reticulum membrane [PMID 19201886]
   part of: antigen processing and presentation of endogenous peptide antigen via MHC class I [PMID 19201886]
   directly negatively regulates (-) step 4 (TAP1 ABC-type peptide antigen transporter activity) [PMID 19201886]; step 5 (TAP2 ABC-type peptide antigen transporter activity) [PMID 19201886]

4. ABC-type peptide antigen transporter activity, enabled by TAP1 [PMID 11133832]
   peptide antigen (located in cytoplasm) => peptide antigen (located in endoplasmic reticulum lumen) [PMID 25377891]
   occurs in: endoplasmic reticulum membrane [PMID 11133832]
   part of: antigen processing and presentation of endogenous peptide antigen via MHC class I [PMID 11133832]
   directly positively regulates (+) step 5 (TAP2 ABC-type peptide antigen transporter activity)

5. ABC-type peptide antigen transporter activity, enabled by TAP2 [PMID 25377891]
   peptide antigen (located in cytoplasm) => peptide antigen (located in endoplasmic reticulum lumen) [PMID 25377891]
   occurs in: endoplasmic reticulum membrane [PMID 22638925]
   part of: antigen processing and presentation of endogenous peptide antigen via MHC class I [PMID 8496691]

Gene products: BNLF2a, GET3, TAP1, TAP2, TAPBP

Model: EBV-BNLF2a inhibition of MHC class I peptide antigen assembly via TAP1/TAP2 (Human-Herpesvirus)